TMED10: innate immunity interactions
Curated in InnateDB. Organism: Homo sapiens.

RNF2 interacts with TMED10 (physical association). coimmunoprecipitation, epithelial cell, prostate gland, PMID 24457600; affinity chromatography technology, PMID 24457600